Candidate Homo sapiens genes, from OCR of the figure and alias matching: CHUK, IKBKB, MAPK14, MAPK3, MAPK8, MAPK11, MAPK13, MAPK12, MAPK1, MAPK9, MAPK10, MAK, MAP2K4, NFKBIA, IL6, TNF, IL1B

Caption: Flavonoids play key roles in inhibiting the occurrence and development of inflammation through the MAPK/P65 pathway by reducing inflammatory cytokine levels. In total, some factors activate MAPK upstream kinase and IKK complex (a, β, γ), MAPKKK activates downstream cascade MEK and Erk, JNK and P38 step by step. On the other hand, the IKK complex phosphorylates IκB proteins and frees NF-κB/Rel complexes to translocate to the cell nucleus. The activated MAPK downstream kinases and NF-κB p65/p50/52 would increase the expression of pro-inflammatory TNF-α, IL-1β, and IL-6 and augment anti-inflammatory IL-10. Flavonoids would regulate kinases involved in these two signaling pathways and inhibit pro-inflammatory cytokines to ameliorate inflammatory symptoms in peptic ulcer.
Paper: Preventative and Therapeutic Potential of Flavonoids in Peptic Ulcers. Wenji Zhang, et al. Molecules. 2020 Oct;25(20):4626. PMC7594042, F5
Pathway figure: Flavonoids play key roles in inhibiting the occurrence and development of inflammation through the MAPK/P65 pathway by reducing inflammatory cytokine levels
